A compound

Properties:
Formula: C18H34O6(C2H4O)z(C2H4O)y(C2H4O)x(C2H4O)w

This compound is Tween 20.
KEGG compound C11624

Comment:
w+x+y+z=20
Same as: D05565

Cross-references:
CAS: 9005-64-5
PubChem: 13789
ChEBI: 53424
J-GLOBAL: J209.268I
